Organism: Homo sapiens
Assembly: Heteropentamer

Components:
- CACNG1 (Voltage-dependent calcium channel gamma-1 subunit, UniProt Q06432), 1 copy
- CACNB2 (Voltage-dependent L-type calcium channel subunit beta-2, UniProt Q08289), 1 copy
- CACNA1S (Voltage-dependent L-type calcium channel subunit alpha-1S, UniProt Q13698), 1 copy
- CACNA2D4 processed chain (Voltage-dependent calcium channel subunit alpha-2/delta-4, UniProt Q7Z3S7-PRO_0000304656), 1 copy
- CACNA2D4 processed chain (Voltage-dependent calcium channel subunit alpha-2/delta-4, UniProt Q7Z3S7-PRO_0000304657), 1 copy

Disease: Malignant hyperthermia (MH) is a pharmacogenetic disorder of skeletal muscle that presents as a hypermetabolic response to potent volatile anesthetic gases such as halothane, sevoflurane, desflurane and the depolarizing muscle relaxant succinylcholine, and rarely in humans, to stresses such as vigorous exercise and heat. The classic signs of MH include marked hyperthermia, tachycardia, tachypnea, increased carbon dioxide production, increased oxygen consumption, acidosis, muscle rigidity and rhabdomyolysis, all of which are related to a hypermetabolic response. In humans, the syndrome is inherited in autosomal dominant pattern [Orphanet:423].; Hypokalemic periodic paralysis (hypoPP) is characterised by episodes of muscle paralysis lasting from a few to 24-48 hours and associated with a fall in blood potassium levels. Prevalence is estimated at around 1 in 100,000. The paralysis most often affects the four limbs, thus resulting in tetraplegia. Principle triggering factors include meals rich in carbohydrates and rest after exercise. Around 70% of cases are associated with mutations in the muscle calcium channel gene CACNA1S [MONDO:0008223].
Rhea reactions: RHEA:29671
Evidence: biological system reconstruction evidence based on orthology evidence used in manual assertion (ECO:0005544)
References: PMID 16382099, PMID 27273705, PMID 26680202, PMID 15111104

Complex: Cav1.1 voltage-gated calcium channel complex, CACNA2D4-CACNB2-CACNG1 variant
Complex Portal accession: CPX-8771
Also called: Skeletal muscle dihydropyridin receptor complex; Skeletal muscle VGCC complex; Cav1.1 L‐type channel complex

Voltage‐gated calcium channel which reacts to membrane depolarization by opening to allow Ca2+ to move down an electrochemical gradient. The L-type, high voltage-activated Cav1.1 channel is responsible for the excitation-contraction coupling that causes contraction of skeletal muscles in response to changes in membrane potential, relaying an excitatory depolarization in the T-tubular membrane to the calcium release channel in the sarcoplasmic membrane.. The action potential-induced conformational changes of the complex activates the type 1 ryanodine receptor ( [RyR1: CPX-3135, RyR3: CPX-3162]), which releases Ca2+ from the sarcoplasmic reticulum, triggering muscle contraction.

Properties: The transmembrane regions of the alpha1 subunits all share the canonical voltage-gated ion channel fold, consisting of four homologous repeats, each containing six transmembrane helices (S1-S6), are interwoven in a domain-swapped manner. The four sets of S5 and S6 segments enclose the central pore domain, which is responsible for the selective Ca2+ permeation. The S1-S4 segments in each repeat constitute the voltage sensing domains that undergo conformational shifts in response to membrane potential changes, transmitting the electric signals to pore gating. Beta subunits bind via their guanylate kinase domain to the alpha1 subunit, increasing folding of the channels and protecting the channels from endoplasmic reticulum (ER)‐associated proteasomal degradation. The alpha2delta subunit produces an additional increase in current density

Gene Ontology: L-type voltage-gated calcium channel complex (GO:1990454); positive regulation of muscle contraction (GO:0045933); calcium ion transmembrane transport (GO:0070588); voltage-gated calcium channel activity (GO:0005245); calcium ion binding (GO:0005509); T-tubule (GO:0030315)